Participants:
- 2-demethylmenaquinone-8: CHEBI:48455; formula C50H70O2, charge 0; SMILES CC(C)=CCC/C(C)=C/CC/C(C)=C/CC/C(C)=C/CC/C(C)=C/CC/C(C)=C/CC/C(C)=C/CC/C(C)=C/CC1=CC(=O)c2ccccc2C1=O
- NADH [NADH(2−)]: CHEBI:57945; formula C21H27N7O14P2, charge -2; SMILES NC(=O)C1=CN([C@@H]2O[C@H](COP(=O)([O-])OP(=O)([O-])OC[C@H]3O[C@@H](n4cnc5c(N)ncnc54)[C@H](O)[C@@H]3O)[C@@H](O)[C@H]2O)C=CC1
- H(+) [hydron]: CHEBI:15378; formula H, charge 1; SMILES [H+]
- 2-demethylmenaquinol-8: CHEBI:61873; formula C50H72O2, charge 0; SMILES CC(C)=CCC/C(C)=C/CC/C(C)=C/CC/C(C)=C/CC/C(C)=C/CC/C(C)=C/CC/C(C)=C/CC/C(C)=C/Cc1cc(O)c2ccccc2c1O
- NAD(+) [NAD(1−)]: CHEBI:57540; formula C21H26N7O14P2, charge -1; SMILES NC(=O)c1ccc[n+]([C@@H]2O[C@H](COP(=O)([O-])OP(=O)([O-])OC[C@H]3O[C@@H](n4cnc5c(N)ncnc54)[C@H](O)[C@@H]3O)[C@@H](O)[C@H]2O)c1
Reaction SMILES (left to right): CC(C)=CCC/C(C)=C/CC/C(C)=C/CC/C(C)=C/CC/C(C)=C/CC/C(C)=C/CC/C(C)=C/CC/C(C)=C/C/C1=C/C(=O)C2=C(C=CC=C2)C1=O.NC(=O)C1=CN([C@@H]2O[C@H](COP(=O)([O-])OP(=O)([O-])OC[C@H]3O[C@@H](N4C=NC5=C4N=CN=C5N)[C@H](O)[C@@H]3O)[C@@H](O)[C@H]2O)C=CC1.[H+]>>CC(C)=CCC/C(C)=C/CC/C(C)=C/CC/C(C)=C/CC/C(C)=C/CC/C(C)=C/CC/C(C)=C/CC/C(C)=C/CC1=C(\O)C2=C(C=CC=C2)/C(O)=C\1.NC(=O)C1=CC=C[N+]([C@@H]2O[C@H](COP(=O)([O-])OP(=O)([O-])OC[C@H]3O[C@@H](N4C=NC5=C4N=CN=C5N)[C@H](O)[C@@H]3O)[C@@H](O)[C@H]2O)=C1
Status: approved, chemically balanced.

These participants make up RHEA:30507: 2-demethylmenaquinone-8 + NADH + H(+) = 2-demethylmenaquinol-8 + NAD(+)
Gene Ontology function: GO:0103036 NADH dehydrogenase (menaquinone) (non-electrogenic) activity
Specific form of: a menaquinone + NADH + H(+) = a menaquinol + NAD(+) (RHEA:29235)
